Effect of transcriptomic constraints on the flux distribution in central metabolism of 102a (spt15_Ala101Thr) strain
Role of phosphate limitation and pyruvate decarboxylase in rewiring of the metabolic network for increasing flux towards isoprenoid pathway in a TATA binding protein mutant of Saccharomyces cerevisiae. Manisha Wadhwa, et al. Microb Cell Fact. 2018;17:152. PMC6149198, F3

Effect of transcriptomic constraints on the flux distribution in central metabolism of 102a (spt15_Ala101Thr) strain. PDC6—pyruvate decarboxylase 6, HOR2—glycerol-3-phosphate phosphatase, MALS—malate synthase
